Enzyme: IGF1R (insulin like growth factor 1 receptor)
Organism: Homo sapiens
Source: iPTMnet

Substrates (phosphorylation sites) (4):
- CRK (CRK proto-oncogene, adaptor protein): Y221 (HPRD); Y221 (neXtProt); PMID 11956190, 12198159, 17016520, 20068231, 8875975, 9480911, 9642287
- IGF1R (insulin like growth factor 1 receptor): Y1161 (neXtProt); Y1165 (neXtProt); Y1166 (neXtProt); Y1161 (SIGNOR); Y1165 (SIGNOR); Y1166 (SIGNOR); Y1161 (UniProt); Y1165 (UniProt); Y1166 (UniProt); PMID 7798258, 7493944, 11694888
- IRS1 (insulin receptor substrate 1): Y896 (HPRD); Y1179 (SIGNOR); Y1229 (SIGNOR); Y465 (SIGNOR); Y612 (SIGNOR); Y632 (SIGNOR); Y896 (SIGNOR); Y941 (SIGNOR); Y989 (SIGNOR); PMID 8530377, 17827393
- PDPK1 (3-phosphoinositide dependent protein kinase 1): Y373 (SIGNOR); Y376 (SIGNOR); PMID 20643654, 20044479
